EC 2.7.1.137: phosphatidylinositol 3-kinase

Other names: 1-phosphatidylinositol 3-kinase; PI3-kinase; PtdIns-3-kinase; type III phosphoinositide 3-kinase; type I phosphatidylinositol kinase
Class: Transferases (EC 2.-.-.-) > Transferring phosphorus-containing groups (EC 2.7.-.-) > Phosphotransferases with an alcohol group as acceptor (EC 2.7.1.-)
Reaction catalysed:
- a 1,2-diacyl-sn-glycero-3-phospho-(1D-myo-inositol) + ATP = a 1,2-diacyl-sn-glycero-3-phospho-(1D-myo-inositol-3-phosphate) + ADP + H(+)
Rhea reactions: a 1,2-diacyl-sn-glycero-3-phospho-(1D-myo-inositol) + ATP = a 1,2-diacyl-sn-glycero-3-phospho-(1D-myo-inositol-3-phosphate) + ADP + H(+) (RHEA:12709)
Cofactors recorded on its proteins: Mn(2+) (7), Ca(2+) (4), Mg(2+) (4)
Pathways recorded on its proteins:
- Phospholipid metabolism; phosphatidylinositol phosphate biosynthesis (9)

Swiss-Prot proteins (38 in 18 organisms):
- Arabidopsis thaliana (Mouse-ear cress): VPS34 (P42339)
- Bos taurus (Bovine): PIK3CA (P32871)
- Caenorhabditis briggsae: age-1 (P0C5E7)
- Caenorhabditis elegans: age-1 (Q94125), piki-1 (G5EDY0), vps-34 (Q9TXI7)
- Candida albicans (Yeast): VPS34 (Q92213)
- Candida albicans (strain SC5314 / ATCC MYA-2876) (Yeast): VPS34 (A0A1D8PDV7)
- Candida glabrata (strain ATCC 2001 / BCRC 20586 / JCM 3761 / NBRC 0622 / NRRL Y-65 / CBS 138) (Yeast) (Nakaseomyces glabratus): VPS34 (Q6FSR7)
- Dictyostelium discoideum (Social amoeba): pikA (P54673), pikB (P54674), pikC (P54675), pikE (P54676)
- Encephalitozoon cuniculi (strain GB-M1) (Microsporidian parasite): VPS34 (Q8SR56)
- Glycine max (Soybean) (Glycine hispida): P42347, P42348
- Homo sapiens (Human): PIK3C2A (O00443), PIK3C2B (O00750), PIK3C2G (O75747), PIK3C3 (Q8NEB9), PIK3CA (P42336), PIK3CD (O00329), PIK3CG (P48736)
- Mus musculus (Mouse): Pik3c2a (Q61194), Pik3c2g (O70167), Pik3c3 (Q6PF93), Pik3ca (P42337), Pik3cd (O35904), Pik3cg (Q9JHG7)
- Pongo abelii (Sumatran orangutan) (Pongo pygmaeus abelii): PIK3C2A (Q5RAY1)
- Rattus norvegicus (Rat): Pik3c2g (O70173), Pik3c3 (O88763), Pik3ca (A0A0G2K344)
- Saccharomyces cerevisiae (strain ATCC 204508 / S288c) (Baker's yeast): VPS34 (P22543)
- Schizosaccharomyces pombe (strain 972 / ATCC 24843) (Fission yeast): pik3 (P50520)
- Sus scrofa (Pig): PIK3C3 (Q5D891), PIK3CG (O02697)
- Xenopus laevis (African clawed frog): pik3c3 (Q6AZN6)
